SRF: innate immunity interactions
Curated in InnateDB. Organism: Homo sapiens.

CFTR interacts with SRF (physical association). electrophoretic mobility supershift assay, epithelial cell of lung, lung adenocarcinoma cell line, PMID 16170155; chromatin immunoprecipitation assays, epithelial cell, bronchial epithelial cell, PMID 16170155
Complex of 3 interactors (physical association). anti bait coimmunoprecipitation, epithelial cell, embryonic kidney cell line, PMID 15857835
Complex of 3 interactors (physical association; Fos dna). electrophoretic mobility supershift assay, fibroblast, kidney, PMID 9584171; unspecified method, PMID 8262957; unspecified method, PMID 9584171
EGR1 interacts with SRF (physical association; EGR1 dna). unspecified method, PMID 10806199; unspecified method, PMID 15003938; chromatin immunoprecipitation assay, epithelial cell, large cell lung cancer cell line, PMID 17209051
SRF interacts with SNAI1 (physical association). chromatin immunoprecipitation assay, mesothelial cell, peritoneal dialysis fluid, PMID 25303231
SRF physically interacts with GTF2I (physical interaction). gst pull down, fibroblast, kidney, PMID 9584171; pull down, PMID 9584171